A drug

[Properties]
Formula: C24H24N4O5S
Exact mass: 480.1467
Mol weight: 480.54

[Efficacy]
Antidiabetic, Peroxisome proliferator-activated receptor (PPAR) gamma agonist

[Targets]
NR1C3 (PPARG)

[Pathways of the targets]
PPAR signaling pathway (hsa03320)
AMPK signaling pathway (hsa04152)

[Class]
Antidiabetic agent
DG01685  Insulin sensitizer
DG01795  PPAR gamma agonist
DG01683  Thiazolidinedione type PPAR agonist
DG02044  Hypoglycemic agent
DG01683  Thiazolidinedione type PPAR agonist

The drug described above: Lobeglitazone (INN)
KEGG drug D11923

[Classification]
Anatomical Therapeutic Chemical (ATC) classification > A ALIMENTARY TRACT AND METABOLISM > A10 DRUGS USED IN DIABETES > A10B BLOOD GLUCOSE LOWERING DRUGS, EXCL. INSULINS > A10BG Thiazolidinediones > A10BG04 Lobeglitazone
Drug groups > Antidiabetic agent > DG01685  Insulin sensitizer > DG01795  PPAR gamma agonist > DG01683  Thiazolidinedione type PPAR agonist
Drug groups > Antidiabetic agent > DG02044  Hypoglycemic agent > DG01683  Thiazolidinedione type PPAR agonist
Target-based classification of drugs > Nuclear receptors > Thyroid hormone like receptors > Peroxisome proliferator-activated receptor (PPAR) > NR1C3 (PPARG)

[Comment]
Thiazolidinedione derivative
ATC code: A10BG04

[Cross-references]
CAS: 607723-33-1
PubChem: 497620336
